CNOT7: innate immunity interactions
Curated in InnateDB. Organism: Homo sapiens.

CNOT7 interacts with ELAVL1 (physical association; CNOT7 rna). anti bait coimmunoprecipitation, epithelial cell, cervical cancer cell line, PMID 19322201
IKBKG interacts with CNOT7 (physical association). protein array, PMID 20098747